# tetracenomycin A2 monooxygenase-dioxygenase
KEGG ortholog K15972
Symbol: tcmG, elmG
EC: 1.14.13.200

[Reactions catalysed]
Tetracenomycin A2 + 2 Oxygen + H2O + 2 NADPH + 2 H+ <=> Tetracenomycin C + 2 NADP+ + 2 H2O (R06704)
Tetracenomycin B2 + 2 Oxygen + H2O + 2 NADPH + 2 H+ <=> 8-Demethyltetracenomycin C + 2 NADP+ + 2 H2O (R10954)

[Pathways]
Biosynthesis of type II polyketide products (map01057)
Metabolic pathways (map01100)
Biosynthesis of secondary metabolites (map01110)

[Modules]
Tetracenomycin C/8-demethyltetracenomycin C biosynthesis, tetracenomycin F2 => tetracenomycin C/8-demethyltetracenomycin C (M00783)

[Functional classification]
KEGG Orthology (KO) > Brite Hierarchies > Protein families: metabolism > Polyketide biosynthesis proteins
Enzymes > 1. Oxidoreductases > 1.14  Acting on paired donors, with incorporation or reduction of molecular oxygen > 1.14.13  With NADH or NADPH as one donor, and incorporation of one atom of oxygen into the other donor > 1.14.13.200  tetracenomycin A2 monooxygenase-dioxygenase
Polyketide biosynthesis proteins > Polyketide tailoring proteins > Oxygenase

[Cross-references]
COG: COG0654

[References]
Decker H et al. Nucleotide sequences and heterologous expression of tcmG and tcmP, biosynthetic genes for tetracenomycin C in Streptomyces glaucescens. J Bacteriol 175:3876-86 (1993) PMID:8509339
Rafanan ER Jr et al. Triple hydroxylation of tetracenomycin A2 to tetracenomycin C involving two molecules of O(2) and one molecule of H(2)O. Org Lett 2:3225-7 (2000) doi:10.1021/ol0002267
Rafanan ER Jr et al. Cloning, sequencing, and heterologous expression of the elmGHIJ genes involved in the biosynthesis of the polyketide antibiotic elloramycin from Streptomyces olivaceus Tu2353. J Nat Prod 64:444-9 (2001) doi:10.1021/np010007+
